Polymyxins
Mus musculus, Comparative Toxicogenomics Database, MeSH D011113

Effects on cell and tissue processes:
- Polymyxins inhibits the reaction [[Lipopolysaccharides co-treated with IFNG protein] affects positive regulation of nitric oxide biosynthetic process], in Macrophages, Cell Line (PMID 23831309)
